Reaction: Deacetylisoipecoside <-> Protoemetine (SABIO-RK)
Pathways: Isoquinoline alkaloid biosynthesis
KEGG Reaction: R05891